Sulfur metabolism; rn01120 Microbial metabolism in diverse environments in Acinetobacter baumannii ATCC 19606 = CIP 70.34 = JCM 6841
Subsystem of Curated model of A. baumannii ATCC 19606 (BioModels MODEL2406250008), a genome-scale metabolic model of Acinetobacter baumannii ATCC 19606 = CIP 70.34 = JCM 6841. It holds 1 reaction and 1 gene.

1. thiosulfate:cyanide sulfurtranserase (R01931), EC 2.8.1.1
   Cyanide ion + Thiosulfate ⇌ Sulfite + Thiocyanate  (cytoplasm)
   Genes: PROKKA_01278